Compound: 3,6-Dichloro-cis-1,2-dihydroxycyclohexa-3,5-diene
KEGG compound C07093

[Properties]
  Formula: C6H6Cl2O2
  Exact mass: 179.9745
  Mol weight: 181.01

[Reactions]
  3,6-Dichloro-cis-1,2-dihydroxycyclohexa-3,5-diene + NAD+ <=> 3,6-Dichlorocatechol + NADH + H+ (R05397, EC 1.3.1.119)
  1,4-Dichlorobenzene + Oxygen + NADH + H+ <=> 3,6-Dichloro-cis-1,2-dihydroxycyclohexa-3,5-diene + NAD+ (R05429, EC 1.14.12.26)

[Pathways]
  Chlorocyclohexane and chlorobenzene degradation (map00361)
  Metabolic pathways (map01100)
  Microbial metabolism in diverse environments (map01120)
  Degradation of aromatic compounds (map01220)

[Cross-references]
  PubChem: 9304
  NIKKAJI: J619.696I
